Text mining of the figure suggests these Homo sapiens genes: RBX1, KEAP1, ABCA1, APOA1, CD36, ABCG1
Text mining of the figure suggests these Mus musculus genes: oh, Cul3, Rbx1, Keap1, Abca1, Cd36, 106821731, Abcg1

Caption: Schematic overview of the cardioprotective mechanisms of bioactive compounds derived from natural products in activating Nrf2 signaling pathway. Natural compounds may induce Nrf2 activation via the (A) Keap1-dependent or Keap1-independent pathway which involves cysteine modification, disruption of Nrf2/Keap1 interaction, epigenetic regulation and/or protein kinases phosphorylation. Nrf2 activation might also be induced through (B) Nrf2-associated cellular processes, including regulation of ROS and glutathione levels, inhibiting NF-κB inflammatory signaling pathway as well as controlling oxLDL uptake and cholesterol efflux in foam cells regulation. These bioactive compounds protect against cardiovascular diseases such as stroke, atherosclerosis and myocardial infraction. Nrf2 indicates nuclear factor erythroid 2-related factor 2; Keap 1, Kelch-like ECH-associated protein 1; Ub, ubiquitin; Maf, musculoaponeurotic fibrosarcoma; ARE, antioxidant response element; ROS, reactive oxygen species; GRD, glutathione reductase; GPX, glutathione peroxidase; GSH, glutathione; GSSG, glutathione disulfide; NF-κB, nuclear factor kappa-B kinase; IKK-β, inhibitor of nuclear factor kappa-B kinase subunit beta; oxLDL, oxidized low density lipoprotein; SR-A, scavenger receptor class A; CD36, scavenger receptor class B; LOX-1, lectin-type oxidized LDL receptor 1; ABC, ATP-binding cassette transporter; SR-B1, scavenger receptor class B type 1; ApoA-1, apolipoprotein A-1; HDL, high density lipoprotein.
Paper: The Role of Natural Products in Targeting Cardiovascular Diseases via Nrf2 Pathway: Novel Molecular Mechanisms and Therapeutic Approaches. Bee Kee Ooi, et al. Front Pharmacol. 2018;9:1308. PMC6249275, F1
Pathway figure: Natural products activating Nrf2 signaling pathway
